A compound

[Properties]
* Formula: C6H6FN
* Exact mass: 111.0484
* Mol weight: 111.12

The compound described above: 3-Fluoroaniline
KEGG compound C11013
Also called: m-Fluoroaniline

[Comment]
* 2-Fluoroaniline
* 4-Fluoroaniline

[Cross-references]
* CAS: 372-19-0
* PubChem: 13196
* ChEBI: 27873
* NIKKAJI: J55.227E
